Goffin2010_L_plantarum_Metabolism (BioModels MODEL1011090000): Transport  Extracellular
Organism: Lactiplantibacillus plantarum
14 reactions and 29 genes.

1. choline transport inout via proton symport (CHLt6)
   Choline [extra_organism] + H [extra_organism] ⇌ Choline [cytosol] + H [cytosol]
   Genes: lp_3324

2. D lactate transport via proton symport (D_LACt2)
   H [extra_organism] + D Lactate [extra_organism] ⇌ H [cytosol] + D Lactate [cytosol]
   Genes: lp_1814

3. L fucose transport via proton symport (FUCt)
   L Fucose [extra_organism] + H [extra_organism] ⇌ L Fucose [cytosol] + H [cytosol]
   Genes: lp_0498

4. Galactitol transport via PEPPyr PTS (GALTpts)
   Phosphoenolpyruvate [cytosol] + Galactitol [extra_organism] → Galactitol 1 phosphate [cytosol] + Pyruvate [cytosol]
   Genes: ((lp_3599 and lp_3600 and lp_3601) or (lp_3546 and lp_3547 and lp_3548)) and lp_1273 and lp_1274

5. L isoleucine transport via ABC system (ILEabc)
   ATP [cytosol] + H2O [cytosol] + L Isoleucine [extra_organism] → ADP [cytosol] + H [cytosol] + L Isoleucine [cytosol] + Phosphate [cytosol]
   Genes: lp_2981 and lp_2982 and lp_2983 and lp_2984 and lp_2985

6. L leucine transport via ABC system (LEUabc)
   ATP [cytosol] + H2O [cytosol] + L Leucine [extra_organism] → ADP [cytosol] + H [cytosol] + L Leucine [cytosol] + Phosphate [cytosol]
   Genes: lp_2981 and lp_2982 and lp_2983 and lp_2984 and lp_2985

7. L lysine transport inout via proton symport (LYSt6)
   H [extra_organism] + L Lysine [extra_organism] → H [cytosol] + L Lysine [cytosol]
   Genes: lp_1008

8. L lactate reversible transport via proton symport (L_LACt2)
   H [extra_organism] + L Lactate [extra_organism] ⇌ H [cytosol] + L Lactate [cytosol]
   Genes: lp_1814

9. melibiose transport in via symport (MELIBt2)
   H [extra_organism] + Melibiose [extra_organism] → H [cytosol] + Melibiose [cytosol]
   Genes: lp_3486

10. putrescine transport via ABC system (PTRCabc), EC 3.6.3.31
   ATP [cytosol] + H2O [cytosol] + Putrescine [extra_organism] → ADP [cytosol] + H [cytosol] + Phosphate [cytosol] + Putrescine [cytosol]
   Genes: lp_0318 and lp_0317 and lp_0316 and lp_0315

11. D sorbitol transport via PEPPyr PTS (SBTpts)
   Phosphoenolpyruvate [cytosol] + D Sorbitol [extra_organism] → Pyruvate [cytosol] + D Sorbitol 6 phosphate [cytosol]
   Genes: ((lp_3652 and lp_3653 and lp_3654) or (lp_3618 and lp_3619 and lp_3620)) and lp_1273 and lp_1274

12. L serine transport inout via proton symport (SERt6)
   H [extra_organism] + L Serine [extra_organism] ⇌ H [cytosol] + L Serine [cytosol]
   Genes: lp_0502

13. spermidine transport via ABC system (SPMDabc), EC 3.6.3.31
   ATP [cytosol] + H2O [cytosol] + Spermidine [extra_organism] → ADP [cytosol] + H [cytosol] + Phosphate [cytosol] + Spermidine [cytosol]
   Genes: lp_0318 and lp_0317 and lp_0316 and lp_0315

14. L valine transport via ABC system (VALabc)
   ATP [cytosol] + H2O [cytosol] + L Valine [extra_organism] → ADP [cytosol] + H [cytosol] + Phosphate [cytosol] + L Valine [cytosol]
   Genes: lp_2981 and lp_2982 and lp_2983 and lp_2984 and lp_2985

Genes: lp_3324, lp_1814, lp_0498, lp_3599, lp_3600, lp_3601, lp_3546, lp_3547, lp_3548, lp_1273, lp_1274, lp_2981, lp_2982, lp_2983, lp_2984, lp_2985, lp_1008, lp_3486, lp_0318, lp_0317, lp_0316, lp_0315, lp_3652, lp_3653, lp_3654, lp_3618, lp_3619, lp_3620, lp_0502